Pathway figure: Enzymes of energy metabolic pathways divergent in UGT2B17-deficient livers
Paper: The liver proteome of individuals with a natural UGT2B17 complete deficiency. Michèle Rouleau, et al. Sci Rep. 2025;15(NA). PMC11828848, F4
Automatic matches of the figure's words to Homo sapiens gene names (unchecked): GCK, H6PD, UGGT1, TKT, PC

Caption: Enzymes of energy metabolic pathways divergent in UGT2B17-deficient livers. Glucose-6-phosphate is a central metabolite produced by the phosphorylation of glucose by glucokinase (GCK). Its fate is diverse, feeding glycolysis, the pentose phosphate pathway (PPP) and the uronic acid pathway. Lower GCK and higher hexose 6-phosphate dehydrogenase (H6PD) and transketolase (TKT) expression could favor the pentose phosphate pathway and production of NADPH. Serine, glycine and NADH production catalyzed by 3-phosphoglycerate dehydrogenase (PHGDH) is reduced. GCK: glucokinase; H6PD: hexose 6-phosphate dehydrogenase; UGGT1: UDP-glucose glycoprotein transferase 1; TKT: transketolase. PC: pyruvate carboxylase; TCA: tricarboxylic acid cycle. Created with BioRender.com
